# Ondelopran (USAN/INN)
KEGG drug D10143
Also called: Odelepran

[Properties]
Formula: C20H24FN3O3
Exact mass: 373.1802
Mol weight: 373.42

[Efficacy]
Antialcohol dependence

[Classification]
Anatomical Therapeutic Chemical (ATC) classification > N NERVOUS SYSTEM > N07 OTHER NERVOUS SYSTEM DRUGS > N07B DRUGS USED IN ADDICTIVE DISORDERS > N07BB Drugs used in alcohol dependence > N07BB06 Ondelopran

[Comment]
opioid modulator
Treatment of alcohol dependence
ATC code: N07BB06
Chemical structure group: DG01756

[Cross-references]
CAS: 676501-25-0
PubChem: 135626861
LigandBox: D10143
